MNXR196259: L-proline,2-oxoglutarate:oxygen oxidoreductase (3-hydroxylating)

Reaction: L-proline (MNXM114) + 2-oxoglutarate (MNXM1368744) + O2 (MNXM735438) = trans-3-hydroxy-L-proline (MNXM1371801) + CO2 (MNXM13) + succinate (MNXM25)
Mass and charge balanced.
Compounds:
- L-proline (MNXM114; chebi:60039), C5H9NO2, charge 0, SMILES O=C([O-])[C@@H]1CCC[NH2+]1
- 2-oxoglutarate (MNXM1368744; chebi:16810), C5H4O5, charge -2, SMILES O=C([O-])CCC(=O)C(=O)[O-]
- O2 (MNXM735438; chebi:15379), O2, charge 0, SMILES O=O
- trans-3-hydroxy-L-proline (MNXM1371801; chebi:57938), C5H9NO3, charge 0, SMILES O=C([O-])[C@H]1[NH2+]CC[C@@H]1O
- CO2 (MNXM13; chebi:16526), CO2, charge 0, SMILES O=C=O
- succinate (MNXM25; chebi:30031), C4H4O4, charge -2, SMILES O=C([O-])CCC(=O)[O-]
EC numbers: 1.14.11.28 (proline 3-hydroxylase)

The same reaction in each source database:
- Rhea 82159: L-proline + 2-oxoglutarate + O2 = trans-3-hydroxy-L-proline + succinate + CO2
- ModelSEED rxn17064 (L-proline,2-oxoglutarate:oxygen oxidoreductase (3-hydroxylating); 1.14.11.28-RXN.c; P-3-H; proline 3-hydroxylase): O2 + 2-Oxoglutarate + L-Proline = CO2 + Succinate + trans-L-3-Hydroxyproline
